Reaction: beta-D-glucose (MNXM1364060) + laminarihexaose (MNXM746743) = Laminariheptaose (MNXM819715) + H2O (WATER)
Mass and charge balanced.
Compounds:
- beta-D-glucose (MNXM1364060; chebi:15903), C6H12O6, charge 0, SMILES OC[C@H]1O[C@@H](O)[C@H](O)[C@@H](O)[C@@H]1O
- laminarihexaose (MNXM746743; chebi:142494), C36H62O31, charge 0, SMILES OC[C@H]1O[C@@H](O[C@@H]2[C@@H](O)[C@H](O[C@@H]3[C@@H](O)[C@H](O[C@@H]4[C@@H](O)[C@H](O[C@@H]5[C@@H](O)[C@H](O[C@H]6[C@H](O)[C@@H](CO)OC(O)[C@@H]6O)O[C@H](CO)[C@H]5O)O[C@H](CO)[C@H]4O)O[C@H](CO)[C@H]3O)O[C@H](CO)[C@H]2O)[C@H](O)[C@@H](O)[C@@H]1O
- Laminariheptaose (MNXM819715; sabiorkM:30449), C42H72O36, charge 0, SMILES O=C[C@H](O)[C@@H](O[C@@H]1O[C@H](CO)[C@@H](O)[C@H](O[C@@H]2O[C@H](CO)[C@@H](O)[C@H](O[C@@H]3O[C@H](CO)[C@@H](O)[C@H](O[C@@H]4O[C@H](CO)[C@@H](O)[C@H](O[C@@H]5O[C@H](CO)[C@@H](O)[C@H](O[C@@H]6O[C@H](CO)[C@@H](O)[C@H](O)[C@H]6O)[C@H]5O)[C@H]4O)[C@H]3O)[C@H]2O)[C@H]1O)[C@H](O)[C@H](O)CO
- H2O (WATER; mnx:WATER), H2O, charge 0, SMILES [H]O[H]

The same reaction in each source database:
- SABIO-RK: H2O + Laminariheptaose = beta-D-Glucose + Laminarihexaose

Names: glucan 1,3-beta-glucosidase
EC numbers: 3.2.1.58 (glucan 1,3-beta-glucosidase)
Source identifiers: SABIO-RK 14585
MetaNetX MNXR172431
